Enzyme: dolichyl-phosphate beta-glucosyltransferase
EC 2.4.1.117
Class: Transferases > Glycosyltransferases > Hexosyltransferases
Systematic name: UDP-alpha-D-glucose:dolichyl-phosphate beta-D-glucosyltransferase (configuration-inverting)
Also called: polyprenyl phosphate:UDP-D-glucose glucosyltransferase; UDP-glucose dolichyl-phosphate glucosyltransferase; uridine diphosphoglucose-dolichol glucosyltransferase; UDP-glucose:dolichol phosphate glucosyltransferase; UDP-glucose:dolicholphosphoryl glucosyltransferase; UDP-glucose:dolichyl monophosphate glucosyltransferase; UDP-glucose:dolichyl phosphate glucosyltransferase; UDP-glucose:dolichyl-phosphate beta-D-glucosyltransferase

Reaction
  UDP-alpha-D-glucose + dolichyl phosphate = UDP + dolichyl beta-D-glucosyl phosphate

Reactions in KEGG
  UDP-glucose + Dolichyl phosphate <=> UDP + Dolichyl beta-D-glucosyl phosphate (R01005)

Substrates
  UDP-alpha-D-glucose; dolichyl phosphate

Products
  UDP; dolichyl beta-D-glucosyl phosphate

Pathways
  N-Glycan biosynthesis (map00510)
  Metabolic pathways (map01100)

Comment
  Solanesyl phosphate and ficaprenyl phosphate can act as acceptors, but more slowly.

Orthologs
  dolichyl-phosphate beta-glucosyltransferase (ALG5, K00729): human ALG5; budding yeast ALG5; Arabidopsis AT2G39630

History
  EC 2.4.1.117 created 1984

References
  Behrens NH and Leloir LF. Dolichol monophosphate glucose: an intermediate in glucose transfer in liver. Proc Natl Acad Sci U S A 66:153-9 (1970) PMID:5273893
  Herscovics A et al. Glucosyltransferase activity in calf pancreas microsomes. Formation of dolichyl D[14C]glucosyl phosphate and 14C-labeled lipid-linked oligosaccharides from UDP-D-[14C]glucose. J Biol Chem 252:2271-7 (1977) PMID:849929
  Villemez CL and Carlo PL. Properties of a soluble polyprenyl phosphate: UDP-D-glucose glucosyltransferase. J Biol Chem 254:4814-9 (1979) PMID:438216
